NDUFAB1
Organism: Homo sapiens

Complexes listed under this subunit:
1. NDUFAB1, LYRM4 [PDB; PDB:6odd]
2. HT_DM_Cluster129: LIPT2, NDUFAB1, GSPT1, GSPT2, LYRM4 [Compleat; PMID 22036573]
3. NDUFS8, NDUFAB1, NDUFS4, NDUFA2, NDUFS7, NDUFS2, NDUFS6, NDUFS3, NDUFA7, NDUFV2, NDUFS1, NDUFV1, NDUFV3, NDUFA6, NDUFA5, NDUFA9, NDUFA13, NDUFA12 [PDB; PDB:5xtb]
4. Respiratory chain complex I (beta subunit) mitochondrial: COXFA4, NDUFAB1, NDUFB5, NDUFB3, NDUFB1, NDUFB6, NDUFB4, NDUFB8, NDUFB2, NDUFC2, NDUFB10, MT-ND4, MT-ND5, NDUFB7, NDUFB11, NDUFB9 [CORUM, Compleat; PMID 15317750]
5. Mitochondrial NIAUFX iron-sulfur cluster assembly complex : NDUFAB1, FXN, FDX2, ISCU, LYRM4 x2, NFS1 x2 [ComplexPortal; PMID 34199378, 29097656, 27519411, 14755292, 29219157; PDB:6NZU, PDB:5wkp, PDB:5kz5, PDB:5WLW, PDB:6UXE]
6. NDUFAB1, NDUFA1, NDUFB5, NDUFB3, NDUFC1, NDUFS5, NDUFS2, NDUFB1, NDUFB6, NDUFA3, NDUFB4, NDUFB8, NDUFB2, NDUFC2, NDUFA10, NDUFB10, MT-ND1, MT-ND2, MT-ND3, MT-ND4L, MT-ND4, MT-ND5, MT-ND6, NDUFB7, NDUFA8, NDUFA11, NDUFB11, NDUFA13, NDUFB9 [PDB; PDB:5xtc]
7. NDUFS8, NDUFAB1 x2, NDUFA1, NDUFS4, NDUFB5, NDUFB3, NDUFC1, NDUFA2, NDUFS5, NDUFS7, NDUFS2, NDUFS6, NDUFB1, NDUFS3, NDUFB6, NDUFA3, NDUFB4, NDUFB8, NDUFB2, NDUFA7, NDUFC2, NDUFB10, MT-ND1, MT-ND2, MT-ND3, MT-ND4L, MT-ND4, MT-ND5, MT-ND6, NDUFB7, NDUFV2, NDUFS1, NDUFV1, NDUFA8, NDUFV3, NDUFA6, NDUFA5, NDUFA9, NDUFA11, NDUFB11, NDUFA13, NDUFA12, NDUFB9 [PDB; PDB:9cwt]
8. Respiratory chain complex I, mitochondrial: NDUFS8, COXFA4, NDUFAB1, NDUFS4, NDUFB5, NDUFB3, NDUFA2, NDUFS5, NDUFS7, NDUFS2, NDUFS6, NDUFS3, NDUFB6, NDUFA3, NDUFB4, NDUFB8, NDUFA7, NDUFC2, NDUFA10, NDUFB10, MT-ND1, MT-ND2, MT-ND4, MT-ND5, NDUFB7, NDUFV2, NDUFS1, NDUFV1, NDUFA8, NDUFV3, NDUFA6, NDUFA5, NDUFA9, NDUFB11, NDUFA13, NDUFA12, NDUFB9 [Compleat; PMID 15591592]
9. NDUFS8, COXFA4, NDUFAB1, NDUFA1, NDUFS4, NDUFB5, NDUFB3, NDUFC1, NDUFA2, NDUFS5, NDUFS7, NDUFS2, NDUFS6, NDUFB1, NDUFS3, NDUFB6, NDUFA3, NDUFB4, NDUFB8, NDUFB2, NDUFA7, NDUFC2, NDUFA10, NDUFB10, MT-ND1, MT-ND2, MT-ND3, MT-ND4, MT-ND5, MT-ND6, NDUFB7, NDUFV2, NDUFS1, NDUFV1, NDUFA8, NDUFV3, NDUFA6, NDUFA5, NDUFA9, NDUFA11, NDUFB11, NDUFA13, NDUFA12, NDUFB9 [KEGG-MEDICUS]
10. Respiratory chain complex I, mitochondrial: NDUFS8, COXFA4, NDUFAB1, NDUFA1, NDUFS4, NDUFB5, NDUFB3, NDUFA2, NDUFS5, NDUFS7, NDUFS2, NDUFS6, NDUFS3, NDUFB6, NDUFA3, NDUFB4, NDUFB8, NDUFB2, NDUFA7, NDUFC2, NDUFA10, NDUFB10, MT-ND1, MT-ND3, MT-ND4, MT-ND5, NDUFB7, NDUFV2, NDUFS1, NDUFV1, NDUFA8, NDUFV3, NDUFA6, NDUFA5, NDUFA9, NDUFA11, NDUFB11, NDUFA13, NDUFA12, NDUFB9 [Compleat; PMID 15591592]
11. Respiratory chain complex I (holoenzyme), mitochondrial: NDUFS8, COXFA4, NDUFAB1, NDUFA1, NDUFS4, NDUFB5, NDUFB3, NDUFC1, NDUFA2, NDUFS5, NDUFS7, NDUFS2, NDUFS6, NDUFB1, NDUFS3, NDUFB6, NDUFA3, NDUFB4, NDUFB8, NDUFB2, NDUFA7, NDUFC2, NDUFA10, NDUFB10, MT-ND1, MT-ND2, MT-ND3, MT-ND4L, MT-ND5, MT-ND6, NDUFB7, NDUFV2, NDUFS1, NDUFV1, NDUFA8, NDUFV3, NDUFA6, NDUFA5, NDUFA9, NDUFA11, NDUFB11, NDUFA13, NDUFA12, NDUFB9 [CORUM, Compleat; PMID 12611891]
12. mitochondrial respiratory chain complex I: NDUFS8, COXFA4, NDUFAB1, NDUFA1, NDUFS4, NDUFB5, NDUFB3, NDUFC1, NDUFA2, NDUFS5, NDUFS7, NDUFS2, NDUFS6, NDUFB1, NDUFS3, NDUFB6, NDUFA3, NDUFB4, NDUFB8, NDUFB2, NDUFA7, NDUFC2, NDUFA10, NDUFB10, NDUFB7, NDUFV2, NDUFS1, NDUFV1, NDUFA8, NDUFV3, NDUFA6, NDUFA5, NDUFA9, NDUFA11, NDUFB11, NDUFA13, NDUFA12, NDUFAF1, NDUFB9 [Compleat; PMID 12611891, 12754703, 9878551, 11935339, 15372108, 11112787, 10070614, 16478720]
13. Mitochondrial respiratory chain complex I: NDUFS8, NDUFAB1 x2, NDUFA1, NDUFS4, NDUFB5, NDUFB3, NDUFC1, NDUFA2, NDUFS5, NDUFS7, NDUFS2, NDUFS6, NDUFB1, NDUFS3, NDUFB6, NDUFA3, NDUFB4, NDUFB8, NDUFB2, NDUFA7, NDUFC2, NDUFA10, NDUFB10, MT-ND1, MT-ND2, MT-ND3, MT-ND4L, MT-ND4, MT-ND5, MT-ND6, NDUFB7, NDUFV2, NDUFS1, NDUFV1, NDUFA8, NDUFV3, NDUFA6, NDUFA5, NDUFA9, NDUFA11, NDUFB11, NDUFA13, NDUFA12, NDUFB9 [ComplexPortal, PDB, SIGNOR; PMID 16828051, 30030361, 24344204, 14755292, 16756485; PDB:5XTB, PDB:5xtd]